Curated chemical-gene interactions, Comparative Toxicogenomics Database
Organism: Rattus norvegicus

The compound results in decreased expression of mRNA:
- Cat, Gsr, Nfe2l2 (PMID 29886234)

The compound results in decreased expression of protein:
- Cat, Gsr (PMID 29886234)

The compound results in decreased activity of protein:
- Alad (PMID 8098681)

The compound results in increased expression of mRNA:
- Sod2 (PMID 29886234)

The compound results in increased expression of protein:
- Tnf (PMID 29886234)

Interactions in context:
- Silicon inhibits the reaction [the compound results in decreased expression of CAT mRNA] (PMID 29886234)
- Silicon inhibits the reaction [the compound results in decreased expression of CAT protein] (PMID 29886234)
- Silicon inhibits the reaction [the compound results in decreased expression of GSR mRNA] (PMID 29886234)
- Silicon inhibits the reaction [the compound results in decreased expression of GSR protein] (PMID 29886234)
- Silicon inhibits the reaction [the compound results in decreased expression of NFE2L2 mRNA] (PMID 29886234)

Effects on cell and tissue processes:
- the compound affects behavior (PMID 29886234)
- Silicon inhibits the reaction [the compound affects behavior] (PMID 29886234)
- the compound results in decreased cell redox homeostasis, in Brain (PMID 29886234)
- Silicon inhibits the reaction [the compound results in decreased cell redox homeostasis], in Brain (PMID 29886234)
- the compound results in increased glutathione metabolic process, in Brain (PMID 29886234)
- [the compound results in increased glutathione metabolic process] which results in decreased abundance of Glutathione, in Brain (PMID 29886234)
- [the compound results in increased glutathione metabolic process] which results in increased abundance of Glutathione Disulfide, in Brain (PMID 29886234)
- Silicon inhibits the reaction [the compound results in increased glutathione metabolic process], in Brain (PMID 29886234)
- Silicon inhibits the reaction [[the compound results in increased glutathione metabolic process] which results in decreased abundance of Glutathione], in Brain (PMID 29886234)
- Silicon inhibits the reaction [[the compound results in increased glutathione metabolic process] which results in increased abundance of Glutathione Disulfide], in Brain (PMID 29886234)
- the compound results in increased lipid oxidation, in Brain (PMID 29886234)
- [the compound results in increased lipid oxidation] which results in increased abundance of Malondialdehyde, in Brain (PMID 29886234)
- Silicon inhibits the reaction [the compound results in increased lipid oxidation], in Brain (PMID 29886234)
- Silicon inhibits the reaction [[the compound results in increased lipid oxidation] which results in increased abundance of Malondialdehyde], in Brain (PMID 29886234)

Compound: aluminum nitrate (MeSH C050609)
